MNXR149629: formononetin,NADPH:oxygen oxidoreductase (2'-hydroxylating)

Reaction: formononetin (MNXM1232) + H(+) (MNXM1) + O2 (MNXM735438) + NADPH (MNXM738702) = 2'-hydroxyformononetin (MNXM1795) + NADP(+) (MNXM5) + H2O (WATER)
Mass and charge balanced.
Compounds:
- formononetin (MNXM1232; chebi:77688), C16H11O4, charge -1, SMILES COC1=CC=C(C2=COC3=CC([O-])=CC=C3C2=O)C=C1
- H(+) (MNXM1; mnx:PROTON), H, charge 1, SMILES [H+]
- O2 (MNXM735438; chebi:15379), O2, charge 0, SMILES O=O
- NADPH (MNXM738702; chebi:57783), C21H26N7O17P3, charge -4, SMILES NC(=O)C1=CN([C@@H]2O[C@H](COP(=O)([O-])OP(=O)([O-])OC[C@H]3O[C@@H](N4C=NC5=C4N=CN=C5N)[C@H](OP(=O)([O-])[O-])[C@@H]3O)[C@@H](O)[C@H]2O)C=CC1
- 2'-hydroxyformononetin (MNXM1795; chebi:77687), C16H11O5, charge -1, SMILES COC1=CC(O)=C(C2=COC3=C(C=CC([O-])=C3)C2=O)C=C1
- NADP(+) (MNXM5; chebi:58349), C21H25N7O17P3, charge -3, SMILES NC(=O)C1=CC=C[N+]([C@@H]2O[C@H](COP(=O)([O-])OP(=O)([O-])OC[C@H]3O[C@@H](N4C=NC5=C4N=CN=C5N)[C@H](OP(=O)([O-])[O-])[C@@H]3O)[C@@H](O)[C@H]2O)=C1
- H2O (WATER; mnx:WATER), H2O, charge 0, SMILES [H]O[H]
EC numbers: 1.14.13.53 (Transferred entry: 1.14.14.89); 1.14.13.89 (Transferred entry: 1.14.14.90); 1.14.14.90 (isoflavone 2'-hydroxylase)

The same reaction in each source database:
- SABIO-RK 2859: H+ + NADPH + O2 + Formononetin = H2O + NADP+ + 2'-Hydroxyformononetin
- ModelSEED rxn04415 (formononetin,NADPH:oxygen oxidoreductase (2'-hydroxylating); 4'-methoxyisoflavone 2'-hydroxylase; R06560; isoflavone 2'-hydroxylase (ambiguous); isoflavone 2'-monooxygenase (ambiguous)): NADPH + O2 + H+ + Formononetin = H2O + NADP + 2'-Hydroformononetin
- ModelSEED rxn19944 (formononetin,NADPH:oxygen oxidoreductase (2'-hydroxylating); 4'-methoxyisoflavone 2'-hydroxylase; ISOFLAVONE-2-HYDROXYLASE-RXN.n; isoflavone 2'-hydroxylase (ambiguous); isoflavone 2'-monooxygenase (ambiguous)): NADPH + O2 + H+ + Formononetin = H2O + NADP + 2'-Hydroformononetin
- ModelSEED rxn19945 (formononetin,NADPH:oxygen oxidoreductase (2'-hydroxylating); 4'-methoxyisoflavone 2'-hydroxylase; ISOFLAVONE-2-HYDROXYLASE-RXN.r; isoflavone 2'-hydroxylase (ambiguous); isoflavone 2'-monooxygenase (ambiguous)): NADPH + O2 + H+ + Formononetin = H2O + NADP + 2'-Hydroformononetin
